(R)-Piperazine-2-carboxylic acid (cpd21025) in ModelSEED biochemistry

formula C5H10N2O2, charge 0, mass 130.0; SMILES O=C([O-])[C@H]1CNCC[NH2+]1; InChIKey JSSXHAMIXJGYCS-SCSAIBSYSA-N

Synonyms: (2R)-piperazin-1-ium-2-carboxylate; (R)-piperazine-2-carboxylate; (R)-2-Piperazinecarboxylate

KEGG C19780; MetaCyc CPD-11622; ChEBI 58917

Formed in:
- H2O + (R)-Piperazine-2-carboxamide => NH3 + (R)-Piperazine-2-carboxylic acid (rxn16490, EC 3.5.1.100)
- H2O + CPD-11633 => NH3 + (R)-Piperazine-2-carboxylic acid (rxn21105, EC 3.5.1.100)
- H2O + (R)-piperazine-2-tert-butylcarboxamide <=> (R)-Piperazine-2-carboxylic acid + tert-butylamine (rxn43373, EC 3.5.1.100)